Compound: Monacolin J acid
KEGG compound C20854
Also called: (3R,5R)-7-[(1S,2S,6R,8S,8aR)-8-Hydroxy-2,6-dimethyl-1,2,6,7,8,8a-hexahydronaphthalen-1-yl]-3,5-dihydroxyheptanoic acid

Properties
  Formula: C19H30O5
  Exact mass: 338.2093
  Mol weight: 338.44

Reactions
  Monacolin L acid + Oxygen + [Reduced NADPH---hemoprotein reductase] <=> Monacolin J acid + [Oxidized NADPH---hemoprotein reductase] + H2O (R10794, EC 1.14.14.125, 1.14.13.198)
  Monacolin J acid + (S)-2-Methylbutanoyl-[acp] <=> Lovastatin acid + Acyl-carrier protein (R11126, EC 2.3.1.238)

Pathways
  Biosynthesis of various other secondary metabolites (map00997)
  Metabolic pathways (map01100)
  Biosynthesis of secondary metabolites (map01110)

Modules
  Lovastatin biosynthesis, malonyl-CoA => lovastatin acid (M00893)

Cross-references
  PubChem: 254741320
  PDB-CCD: MJA[PDBj]
